# Zigakibart (USAN/INN)
KEGG drug D12800

## Properties
Formula: C6434H9912N1696O2026S50
Exact mass: 144951.0758
Mol weight: 145041.03
Type: Peptide Monoclonal antibody
Sequence: (Heavy chain) QVQLVQSGAE VKKPGASVKV SCKASGYTFT SYVMHWVRQA PGQGLEWMGY INPYNDAPKY NEKFKGKATM TSDTSASTAY MELSSLRSDD TAVYYCARGL GYALYYAMDY WGQGTTVTVS SASTKGPSVF PLAPCSRSTS ESTAALGCLV KDYFPEPVTV SWNSGALTSG VHTFPAVLQS SGLYSLSSVV TVPSSSLGTK TYTCNVDHKP SNTKVDKRVE SKYGPPCPPC PAPEFLGGPS VFLFPPKPKD TLMISRTPEV TCVVVDVSQE DPEVQFNWYV DGVEVHNAKT KPREEQFNST YRVVSVLTVL HQDWLNGKEY KCKVSNKGLP SSIEKTISKA KGQPREPQVY TLPPSQEEMT KNQVSLTCLV KGFYPSDIAV EWESNGQPEN NYKTTPPVLD SDGSFFLYSR LTVDKSRWQE GNVFSCSVMH EALHNHYTQK SLSLSLGK (Light chain) DIVMTQSPST LSASVGDRVT ITCKASQNVG NNVAWYQQKP GKAPKLLISS ASNRDSGVPS RFSGSGSGTE FTLTISSLQP DDFATYFCQQ YNIYPFTFGQ GTKLEIKRTV AAPSVFIFPP SDEQLKSGTA SVVCLLNNFY PREAKVQWKV DNALQSGNSQ ESVTEQDSKD STYSLSSTLT LSKADYEKHK VYACEVTHQG LSSPVTKSFN RGEC (Disulfide bridge: H22-H96, H135-L214, H148-H204, H230-H'230, H262-H322, H368-H426, H'22-H'96, H'135-L'214, H'148-H'204, H'262-H'322, H'368-H'426, L23-L88, L134-L194, L'23-'88, L'134-L'194)

## Efficacy
Anti-inflammatory

## Targets
TNFSF13 (APRIL, CD256)

## Pathways of the targets
Cytokine-cytokine receptor interaction (hsa04060)
Intestinal immune network for IgA production (hsa04672)

## Classification
Target-based classification of drugs > Signaling molecules and receptors > Cytokines > Tumor necrosis factors > TNFSF13 (APRIL, CD256)

## Comment
Treatment of IgA nephropathy in adults

## Cross-references
CAS: 2642175-46-8
PubChem: 497621213
